Fig. 6. Hypothetical biosynthetic pathway of coprinolide
Coprinolide, a novel antifungal tricyclic polyketide with a rare furanone-fused chromene skeleton isolated from the mushroom Coprinus comatus. Enrico M. Cabutaje, et al. J Pestic Sci. 2024 Nov 20;49(4). PMC11770137, F6

Fig. 6. Hypothetical biosynthetic pathway of coprinolide
